Pathway figure: Isobutanol pathways
Paper: Compartmentalization of metabolic pathways in yeast mitochondria improves production of branched chain alcohols. José L. Avalos, et al. Nat Biotechnol. 2013 Apr;31(4):335-341. PMC3659820, F1
Automatic matches of the figure's words to Homo sapiens gene names (unchecked): ADHFE1, ADH1A, ADH1B, PRRC2A, ADH7, ADH5, ADH6, ADH4, DDX39B, ADH1C

Caption: Isobutanol pathways. The upstream pathway (composed of ILV2, ILV5 and ILV3) is part of the valine biosynthetic pathway (red arrows), while the downstream pathway (composed of KDC and ADH) is the Ehrlich valine degradation pathway (green arrows). The α-ketoisovalerate (α-KIV) intermediate is interconverted to valine by BAT1 and BAT2. The upstream and downstream pathways are naturally separated between the mitochondria and cytoplasm, respectively (A). However, the pathway engineered via mitochondrial engineering targets the complete pathway to the mitochondrial compartment (B). Blue arrows depict transport across mitochondrial membranes.
